MetaCyc pathway: oleate biosynthesis II (animals and fungi)

2 reactions in ModelSEED biochemistry, ordered through shared intermediates.

1. rxn17118 | delta9-desaturase | O2 + 2 H+ + strcoa + 2 FERROCYTOCHROME-B5 <=> 2 H2O + cis-octadec-9-enoyl-coa + 2 FERRICYTOCHROME-B5 | EC 1.14.19.1
2. rxn12329 | RXN-9666.c | H2O + cis-octadec-9-enoyl-coa => CoA + H+ + Oleate | EC 3.1.2.-, 3.1.2.2; dG'0 -6.7 +/- 1.5 kcal/mol (dGPredictor)

Classes: Oleate Biosynthesis; Unsaturated Fatty Acid Biosynthesis; Fatty Acid Biosynthesis; Fatty Acid and Lipid Biosynthesis